A biochemical reaction

## Equation
UTP + AMP <=> UDP + ADP

## Compounds
- ADP (C00008, C10H15N5O10P2)
- UDP (C00015, C9H14N2O12P2)
- AMP (C00020, C10H14N5O7P)
- UTP (C00075, C9H15N2O15P3)

## Substrate-product pairs
- ADP / AMP (RC00002)
- UDP / UTP (RC00002)

This reaction is uridine triphosphate:AMP phosphotransferase.
KEGG reaction R00157
Also called: UTP:AMP phosphotransferase

## Enzymes
- nucleoside-triphosphate---adenylate kinase (EC 2.7.4.10)

## Orthologs
- nucleoside-triphosphate--adenylate kinase (AK3, K00944): human AK3; budding yeast ADK2
